Organism: Saccharomyces cerevisiae S288C
EC: 2.7.1.2

## Reactions catalysed
D-Glucose + Adenosine triphosphate => Glucose 6-phosphate + Adenosine diphosphate
α-D-Glucose + Adenosine triphosphate => Glucose 6-phosphate + Adenosine diphosphate
Adenosine triphosphate + β-D-Glucose => Adenosine diphosphate + β-D-Glucose 6-phosphate
α-D-Glucose + Adenosine triphosphate => Adenosine diphosphate + Hydrogen Ion + Glucose 6-phosphate
Adenosine triphosphate + D-Fructose => Adenosine diphosphate + β-D-Fructose 6-phosphate

## Function
Putative glucokinase involved in phosphorylation of aldohexoses and glucose uptake (By similarity). Involved in sporulation. Required for the full activation of the early meiotic inducer IME1.

Enzyme or complex: Hexokinase-2 (Putative glucokinase-2, EMI2, UniProt Q04409)